DTNBP1
Type: protein
Organism: Homo sapiens
Identifier: Q96EV8
Protein name: Dysbindin

Curated causal relations that act on it:
VRK2 (Serine/threonine-protein kinase VRK2) destabilizes DTNBP1 by phosphorylation at Ser299 (RAKPPSSsSTCTDSA), Ser297 (ELRAKPPsSSSTCTD).
  Evidence (PMID 30062698; in vitro): We show that VRK2 phosphorylates Ser 297 and Ser 299 of dysbindin using in vitro kinase assay. In addition, we found that VRK2-mediated phosphorylation of dysbindin enhanced ubiquitination of dysbindin and consequently resulted in the decrease in its protein stability through western blotting.

TRIM32 (E3 ubiquitin-protein ligase TRIM32) down-regulates the quantity of DTNBP1 by ubiquitination.
  Evidence (PMID 19349376; Chlorocebus aethiops, COS-7 cell): TRIM32 is an E3 ubiquitin ligase for dysbindin. TRIM32 targets dysbindin for degradation.